MNXR155933: DM lca3s(c)

Reaction: lithocholate 3-sulfate [side 1] = lithocholate 3-sulfate [side 2]
Mass and charge balanced. Transport between compartments.

The same reaction in each source database:
- BiGG DM_lca3s_c (DM lca3s(c)): Lithocholic acid 3-sulfate [model boundary] = Lithocholic acid 3-sulfate [cytosol]
- BiGG EX_lca3s_e (EX lca3s(e)): Lithocholic acid 3-sulfate [model boundary] = Lithocholic acid 3-sulfate [extracellular]
